iAM_Pc455: Glutamate metabolism;Nitrogen metabolism;Arginine and proline metabolism
Organism: Plasmodium cynomolgi strain B
1 reaction and 2 genes.
The model file names no subsystems; reactions are grouped by the subsystem or pathway that their identifiers have in BiGG, VMH, KEGG or MetaCyc, so a group may be only a fragment of its pathway.

1. Glutamate dehydrogenase [NAD(P)+] (GDH_nadp), EC 1.4.1.13, 1.4.1.3, 1.4.1.4
   L-Glutamate + H2O + NADP+ ⇌ 2-Oxoglutarate + H+ + NADPH + Ammonium  (chloroplast)
   Genes: (PCYB_132800 or PCYB_134020) or (PCYB_132800 or PCYB_134020)
   Rhea 11613, 11614; KEGG R00248; MetaNetX MNXR100086

Genes: PCYB_132800, PCYB_134020